benzo(g)chrysene-11,12-dihydrodiol-13,14-epoxide
Cricetulus griseus, Comparative Toxicogenomics Database, MeSH C089231

Benzo(g)chrysene-11,12-dihydrodiol-13,14-epoxide results in increased mutagenesis of exon:
- DHFR (PMID 7586212)
